Oxidopamine (part 2 of 2)
Homo sapiens, Comparative Toxicogenomics Database, MeSH D016627

- Buthionine Sulfoximine inhibits the reaction [sulforaphane inhibits the reaction [Oxidopamine results in increased apoptotic process]], in Sympathetic Nervous System, Cell Line, Tumor (PMID 19780897)
- Caffeine inhibits the reaction [Oxidopamine results in increased apoptotic process], in Brain, Cell Line, Tumor (PMID 18201823)
- CREB1 mutant form inhibits the reaction [alpha-iso-cubebenol inhibits the reaction [Oxidopamine results in increased apoptotic process]], in Neurons, Cell Line, Tumor (PMID 24997245)
- kaempferol affects the reaction [Oxidopamine results in increased apoptotic process], in Neurons, Cell Line, Tumor (PMID 20594614)
- MIR107 mRNA affects the reaction [Oxidopamine affects apoptotic process], in Neurons, Cell Line, Tumor (PMID 31778666)
- NFE2L2 mutant form inhibits the reaction [alpha-iso-cubebenol inhibits the reaction [Oxidopamine results in increased apoptotic process]], in Neurons, Cell Line, Tumor (PMID 24997245)
- Oxidopamine affects apoptotic process, in Neurons, Cell Line, Tumor (PMID 31778666)
- Oxidopamine results in increased apoptotic process, in Sympathetic Nervous System, Cell Line, Tumor (PMID 19780897)
- Oxidopamine results in increased apoptotic process, in Brain, Cell Line, Tumor (PMID 14599342, 18201823)
- Oxidopamine results in increased apoptotic process, in Neurons, Cell Line, Tumor (PMID 20594614, 24997245, 31176653)
- Oxidopamine results in increased apoptotic process, in Dopaminergic Neurons, Cell Line, Tumor (PMID 32167238)
- PDCD10 protein affects the reaction [MIR107 mRNA affects the reaction [Oxidopamine affects apoptotic process]], in Neurons, Cell Line, Tumor (PMID 31778666)
- PDCD10 protein affects the reaction [Oxidopamine affects apoptotic process], in Neurons, Cell Line, Tumor (PMID 31778666)
- sulforaphane inhibits the reaction [Oxidopamine results in increased apoptotic process], in Sympathetic Nervous System, Cell Line, Tumor (PMID 19780897)
- tricetin inhibits the reaction [Oxidopamine results in increased apoptotic process], in Neurons, Cell Line, Tumor (PMID 31176653)
- Valproic Acid inhibits the reaction [Oxidopamine results in increased apoptotic process], in Dopaminergic Neurons, Cell Line, Tumor (PMID 32167238)
- Oxidopamine affects ATP metabolic process, in Hep G2 Cells (PMID 32949729)
- Oxidopamine affects ATP metabolic process, in Induced Pluripotent Stem Cells (PMID 32949729)
- Oxidopamine affects ATP metabolic process, in Neural Stem Cells (PMID 32949729)
- [Oxidopamine affects ATP metabolic process] which results in decreased abundance of Adenosine Triphosphate, in Hep G2 Cells (PMID 32949729)
- [Oxidopamine affects ATP metabolic process] which results in decreased abundance of Adenosine Triphosphate, in Induced Pluripotent Stem Cells (PMID 32949729)
- [Oxidopamine affects ATP metabolic process] which results in decreased abundance of Adenosine Triphosphate, in Neural Stem Cells (PMID 32949729)
- Oxidopamine results in decreased autophagosome assembly, in Neurons, Cell Line, Tumor (PMID 30707903)
- PINK1 protein affects the reaction [salvin inhibits the reaction [Oxidopamine results in decreased autophagosome assembly]], in Neurons, Cell Line, Tumor (PMID 30707903)
- PRKN protein affects the reaction [salvin inhibits the reaction [Oxidopamine results in decreased autophagosome assembly]], in Neurons, Cell Line, Tumor (PMID 30707903)
- salvin inhibits the reaction [Oxidopamine results in decreased autophagosome assembly], in Neurons, Cell Line, Tumor (PMID 30707903)
- alpha-iso-cubebenol inhibits the reaction [Oxidopamine results in increased autophagy of mitochondrion], in Neurons, Cell Line, Tumor (PMID 24997245)
- Oxidopamine results in increased autophagy of mitochondrion, in Neurons, Cell Line, Tumor (PMID 24997245)
- alpha-Tocopherol inhibits the reaction [Oxidopamine results in increased cell death], in Brain, Cell Line, Tumor (PMID 10821437)
- Oxidopamine results in increased cell death, in Nervous System, Cell Line, Tumor (PMID 15964487)
- Oxidopamine results in increased cell death, in Brain, Cell Line, Tumor (PMID 10821437)
- Oxidopamine results in increased cell death, in Cell Line, Tumor (PMID 25106480)
- Oxidopamine results in increased cell death, in Neurons, Cell Line, Tumor (PMID 22041943, 23868305)
- PARK7 protein affects the reaction [UCP0054278 inhibits the reaction [Oxidopamine results in increased cell death]], in Neurons, Cell Line, Tumor (PMID 22041943)
- UCP0054278 inhibits the reaction [Oxidopamine results in increased cell death], in Neurons, Cell Line, Tumor (PMID 22041943)
- cis-1-methyl-7-((4-(2,6-dichlorophenyl)piperidin-1-yl)methyl)-6,7,8,9-tetrahydro-5H-benzocyclohepten-5-ol inhibits the reaction [nociceptin-amide, Nphe(1)-(pF)Phe(4)-Aib(7)-Arg(14)-Lys(15)- promotes the reaction [Oxidopamine results in decreased cell growth]], in Neurons, Cell Line, Tumor (PMID 26687234)
- nociceptin-amide, Nphe(1)-(pF)Phe(4)-Aib(7)-Arg(14)-Lys(15)- promotes the reaction [Oxidopamine results in decreased cell growth], in Neurons, Cell Line, Tumor (PMID 26687234)
- (Nphe(1),Arg(14),Lys(15))N-OFQ NH(2) inhibits the reaction [nociceptin-amide, Nphe(1)-(pF)Phe(4)-Aib(7)-Arg(14)-Lys(15)- promotes the reaction [Oxidopamine results in decreased cell growth]], in Neurons, Cell Line, Tumor (PMID 26687234)
- Oxidopamine results in decreased cell growth, in Neurons, Cell Line, Tumor (PMID 26687234, 28688199)
- PNOC protein promotes the reaction [Oxidopamine results in decreased cell growth], in Neurons, Cell Line, Tumor (PMID 26687234)
- [Tretinoin results in decreased susceptibility to Oxidopamine] inhibits the reaction [Oxidopamine results in decreased cell growth], in Neurons, Cell Line, Tumor (PMID 28688199)
- 2-(4-morpholinyl)-8-phenyl-4H-1-benzopyran-4-one inhibits the reaction [salvin inhibits the reaction [Oxidopamine results in decreased cell population proliferation]], in Neurons, Cell Line, Tumor (PMID 25271104)
- fluprostenol inhibits the reaction [Oxidopamine results in decreased cell population proliferation], in Neurons, Cell Line, Tumor (PMID 33486071)
- GSTP1 mutant form inhibits the reaction [salvin inhibits the reaction [Oxidopamine results in decreased cell population proliferation]], in Neurons, Cell Line, Tumor (PMID 25271104)
- Oxidopamine results in decreased cell population proliferation, in Neurons, Cell Line, Tumor (PMID 25271104, 33486071)
- salvin inhibits the reaction [Oxidopamine results in decreased cell population proliferation], in Neurons, Cell Line, Tumor (PMID 25271104)
- 6-(bromomethylene)tetrahydro-3-(1-naphthaleneyl)-2H-pyran-2-one promotes the reaction [Oxidopamine results in decreased cellular metabolic process], in Neurons, Cell Line, Tumor (PMID 31247335)
- Acyclovir inhibits the reaction [Oxidopamine results in decreased cellular metabolic process], in Neurons, Cell Line, Tumor (PMID 39617346)
- AL 8810 inhibits the reaction [fluprostenol inhibits the reaction [Oxidopamine results in decreased cellular metabolic process]], in Neurons, Cell Line, Tumor (PMID 33486071)
- arachidonyltrifluoromethane inhibits the reaction [Oxidopamine results in decreased cellular metabolic process], in Neurons, Cell Line, Tumor (PMID 31247335)
- Celecoxib inhibits the reaction [Oxidopamine results in decreased cellular metabolic process], in Neurons, Cell Line, Tumor (PMID 33160981)
- fluprostenol inhibits the reaction [Oxidopamine results in decreased cellular metabolic process], in Neurons, Cell Line, Tumor (PMID 33486071)
- MIR107 mRNA affects the reaction [Oxidopamine affects cellular metabolic process], in Neurons, Cell Line, Tumor (PMID 31778666)
- N-(1-(4-(5-chloro-2-oxo-2,3-dihydro-1H-benzo(d)imidazol-1-yl)piperidin-1-yl)propan-2-yl)-2-naphthamide inhibits the reaction [Oxidopamine results in decreased cellular metabolic process], in Neurons, Cell Line, Tumor (PMID 31247335)
- OPA1 protein affects the reaction [salvin inhibits the reaction [Oxidopamine results in decreased cellular metabolic process]], in Neurons, Cell Line, Tumor (PMID 31705926)
- Oxidopamine affects cellular metabolic process, in Neurons, Cell Line, Tumor (PMID 31778666)
- Oxidopamine results in decreased cellular metabolic process, in Neurons, Cell Line, Tumor (PMID 31176653, 31247335, 31705926)
- Oxidopamine results in decreased cellular metabolic process, in Dopaminergic Neurons, Cell Line, Transformed (PMID 32870474)
- Oxidopamine results in decreased cellular metabolic process, in Dopaminergic Neurons, Cell Line, Tumor (PMID 32167238)
- PDCD10 protein affects the reaction [MIR107 mRNA affects the reaction [Oxidopamine affects cellular metabolic process]], in Neurons, Cell Line, Tumor (PMID 31778666)
- PDCD10 protein affects the reaction [Oxidopamine affects cellular metabolic process], in Neurons, Cell Line, Tumor (PMID 31778666)
- Propranolol promotes the reaction [Oxidopamine results in decreased cellular metabolic process], in Neurons, Cell Line, Tumor (PMID 31247335)
- PTGFR protein affects the reaction [fluprostenol inhibits the reaction [Oxidopamine results in decreased cellular metabolic process]], in Neurons, Cell Line, Tumor (PMID 33486071)
- salvin inhibits the reaction [Oxidopamine results in decreased cellular metabolic process], in Neurons, Cell Line, Tumor (PMID 31705926)
- tin protoporphyrin IX inhibits the reaction [tricetin inhibits the reaction [Oxidopamine results in decreased cellular metabolic process]], in Neurons, Cell Line, Tumor (PMID 31176653)
- tricetin inhibits the reaction [Oxidopamine results in decreased cellular metabolic process], in Neurons, Cell Line, Tumor (PMID 31176653)
- Valproic Acid inhibits the reaction [Oxidopamine results in decreased cellular metabolic process], in Dopaminergic Neurons, Cell Line, Tumor (PMID 32167238)
- Oxidopamine results in increased chromosome condensation, in Neurons, Cell Line, Tumor, Cell Nucleus (PMID 30707903)
- PINK1 protein affects the reaction [salvin inhibits the reaction [Oxidopamine results in increased chromosome condensation]], in Neurons, Cell Line, Tumor, Cell Nucleus (PMID 30707903)
- salvin inhibits the reaction [Oxidopamine results in increased chromosome condensation], in Neurons, Cell Line, Tumor, Cell Nucleus (PMID 30707903)
- Oxidopamine results in increased diacylglycerol biosynthetic process, in Neurons, Cell Line, Tumor (PMID 31247335)
- Oxidopamine results in increased fatty acid biosynthetic process, in Neurons, Cell Line, Tumor, Intracellular Space (PMID 31247335)
- Oxidopamine results in decreased glutathione biosynthetic process, in Neurons, Cell Line, Tumor (PMID 31176653)
- [Oxidopamine results in decreased glutathione biosynthetic process] which results in decreased secretion of Glutathione, in Neurons, Cell Line, Tumor (PMID 31176653)
- tricetin inhibits the reaction [[Oxidopamine results in decreased glutathione biosynthetic process] which results in decreased secretion of Glutathione], in Neurons, Cell Line, Tumor (PMID 31176653)
- aureusidin inhibits the reaction [[Oxidopamine affects glutathione metabolic process] which results in decreased abundance of Glutathione], in Neurons, Cell Line, Tumor (PMID 38056806)
- [Oxidopamine affects glutathione metabolic process] which results in decreased abundance of Glutathione, in Neurons, Cell Line, Tumor (PMID 38056806)
- Oxidopamine results in increased mitochondrial depolarization, in Neurons, Cell Line, Tumor, Mitochondria (PMID 31176653)
- tricetin inhibits the reaction [Oxidopamine results in increased mitochondrial depolarization], in Neurons, Cell Line, Tumor, Mitochondria (PMID 31176653)
- Oxidopamine results in increased negative regulation of cell population proliferation, in Induced Pluripotent Stem Cells (PMID 32949729)
- Oxidopamine results in increased negative regulation of cell population proliferation, in Neural Stem Cells (PMID 32949729)
- aureusidin inhibits the reaction [Oxidopamine results in increased negative regulation of mitochondrial membrane potential], in Neurons, Cell Line, Tumor (PMID 38056806)
- Oxidopamine results in increased negative regulation of mitochondrial membrane potential, in Neurons, Cell Line, Tumor (PMID 38056806)
- aureusidin inhibits the reaction [Oxidopamine results in increased negative regulation of superoxide dismutase activity], in Neurons, Cell Line, Tumor (PMID 38056806)
- Oxidopamine results in increased negative regulation of superoxide dismutase activity, in Neurons, Cell Line, Tumor (PMID 38056806)
- Oxidopamine results in increased phospholipase D activity, in Neurons, Cell Line, Tumor (PMID 31247335)
- [Oxidopamine results in increased phospholipase D activity] which results in increased abundance of phosphatidylethanol, in Neurons, Cell Line, Tumor (PMID 31247335)
- Oxidopamine results in decreased plasma membrane organization, in Neurons, Cell Line, Tumor (PMID 31247335)
- aureusidin inhibits the reaction [Oxidopamine results in increased positive regulation of apoptotic process], in Neurons, Cell Line, Tumor (PMID 38056806)
- Oxidopamine results in increased positive regulation of apoptotic process, in Neurons, Cell Line, Tumor (PMID 25446857, 38056806)
- Oxidopamine results in increased positive regulation of apoptotic process, in Bone Marrow, Cell Line, Tumor (PMID 39271030)
- salvin inhibits the reaction [Oxidopamine results in increased positive regulation of apoptotic process], in Neurons, Cell Line, Tumor (PMID 25446857)
- Oxidopamine results in increased positive regulation of cell death, in Neural Stem Cells, Cell Line, Tumor (PMID 26409479)
- MIR107 mRNA affects the reaction [Oxidopamine affects reactive oxygen species biosynthetic process], in Neurons, Cell Line, Tumor (PMID 31778666)
- Oxidopamine affects reactive oxygen species biosynthetic process, in Neurons, Cell Line, Tumor (PMID 31778666)
- Oxidopamine results in increased reactive oxygen species biosynthetic process, in Neurons, Cell Line, Tumor (PMID 22041943, 31247335)
- Oxidopamine results in increased reactive oxygen species biosynthetic process, in Neurons, Cell Line, Tumor, Intracellular Space (PMID 31176653)
- PARK7 protein affects the reaction [UCP0054278 inhibits the reaction [Oxidopamine results in increased reactive oxygen species biosynthetic process]], in Neurons, Cell Line, Tumor (PMID 22041943)
- tricetin inhibits the reaction [Oxidopamine results in increased reactive oxygen species biosynthetic process], in Neurons, Cell Line, Tumor, Intracellular Space (PMID 31176653)
- UCP0054278 inhibits the reaction [Oxidopamine results in increased reactive oxygen species biosynthetic process], in Neurons, Cell Line, Tumor (PMID 22041943)
- AL 8810 inhibits the reaction [fluprostenol inhibits the reaction [[Oxidopamine affects reactive oxygen species metabolic process] which results in increased abundance of Reactive Oxygen Species]], in Neurons, Cell Line, Tumor, Intracellular Space (PMID 33486071)
- alpha-iso-cubebenol inhibits the reaction [Oxidopamine results in increased reactive oxygen species metabolic process], in Neurons, Cell Line, Tumor (PMID 24997245)
- aureusidin inhibits the reaction [[Oxidopamine affects reactive oxygen species metabolic process] which results in increased abundance of Reactive Oxygen Species], in Neurons, Cell Line, Tumor (PMID 38056806)
- fluprostenol inhibits the reaction [[Oxidopamine affects reactive oxygen species metabolic process] which results in increased abundance of Reactive Oxygen Species], in Neurons, Cell Line, Tumor, Intracellular Space (PMID 33486071)
- methylparaben inhibits the reaction [Oxidopamine results in increased reactive oxygen species metabolic process], in Brain, Neurons, Cell Line, Tumor (PMID 23068419)
- Oxidopamine affects reactive oxygen species metabolic process, in Dopaminergic Neurons, Cell Line, Tumor, Intracellular Space (PMID 32167238)
- Oxidopamine affects reactive oxygen species metabolic process, in Neurons, Cell Line, Tumor, Intracellular Space (PMID 33486071)
- [Oxidopamine affects reactive oxygen species metabolic process] which results in increased abundance of Reactive Oxygen Species, in Dopaminergic Neurons, Cell Line, Tumor, Intracellular Space (PMID 32167238)
- [Oxidopamine affects reactive oxygen species metabolic process] which results in increased abundance of Reactive Oxygen Species, in Neurons, Cell Line, Tumor, Intracellular Space (PMID 33486071)
- [Oxidopamine affects reactive oxygen species metabolic process] which results in increased abundance of Reactive Oxygen Species, in Neurons, Cell Line, Tumor (PMID 38056806)
- Oxidopamine results in increased reactive oxygen species metabolic process, in Brain, Neurons, Cell Line, Tumor (PMID 23068419)
- Oxidopamine results in increased reactive oxygen species metabolic process, in Neurons, Cell Line, Tumor (PMID 24997245)
- PTGFR protein affects the reaction [fluprostenol inhibits the reaction [[Oxidopamine affects reactive oxygen species metabolic process] which results in increased abundance of Reactive Oxygen Species]], in Neurons, Cell Line, Tumor, Intracellular Space (PMID 33486071)
- Valproic Acid inhibits the reaction [[Oxidopamine affects reactive oxygen species metabolic process] which results in increased abundance of Reactive Oxygen Species], in Dopaminergic Neurons, Cell Line, Tumor, Intracellular Space (PMID 32167238)
- Oxidopamine affects regulation of mitochondrial membrane potential, in Sympathetic Nervous System, Cell Line, Tumor (PMID 19780897)
- Oxidopamine affects regulation of mitochondrial membrane potential, in Neurons, Cell Line, Tumor, Mitochondrial Membranes (PMID 30707903)
- salvin inhibits the reaction [Oxidopamine affects regulation of mitochondrial membrane potential], in Neurons, Cell Line, Tumor, Mitochondrial Membranes (PMID 30707903)
- sulforaphane inhibits the reaction [Oxidopamine affects regulation of mitochondrial membrane potential], in Sympathetic Nervous System, Cell Line, Tumor (PMID 19780897)
- OPA1 protein affects the reaction [salvin inhibits the reaction [Oxidopamine results in increased release of cytochrome c from mitochondria]], in Neurons, Cell Line, Tumor (PMID 31705926)
- Oxidopamine results in increased release of cytochrome c from mitochondria, in Neurons, Cell Line, Tumor, Cytosol (PMID 30707903)
- Oxidopamine results in increased release of cytochrome c from mitochondria, in Neurons, Cell Line, Tumor (PMID 31705926)
- salvin inhibits the reaction [Oxidopamine results in increased release of cytochrome c from mitochondria], in Neurons, Cell Line, Tumor, Cytosol (PMID 30707903)
- salvin inhibits the reaction [Oxidopamine results in increased release of cytochrome c from mitochondria], in Neurons, Cell Line, Tumor (PMID 31705926)
- Oxidopamine results in increased response to oxidative stress, in Sympathetic Nervous System, Cell Line, Tumor (PMID 19780897)
- Oxidopamine results in increased response to oxidative stress, in Neurons, Cell Line, Tumor (PMID 11080177)
- Riluzole inhibits the reaction [Oxidopamine results in increased response to oxidative stress], in Neurons, Cell Line, Tumor (PMID 11080177)
- AL 8810 inhibits the reaction [fluprostenol inhibits the reaction [Oxidopamine results in decreased superoxide dismutase activity]], in Neurons, Cell Line, Tumor (PMID 33486071)
- fluprostenol inhibits the reaction [Oxidopamine results in decreased superoxide dismutase activity], in Neurons, Cell Line, Tumor (PMID 33486071)
- Oxidopamine results in decreased superoxide dismutase activity, in Neurons, Cell Line, Tumor (PMID 33486071)
